SynGO synapse annotation of ATP2B2
GO-CAM causal activity model. Organism: Homo sapiens.
Rationale: The primary PMID shows regulation of human PMCA2 activity expressed in insect Sf9 cells, the inference shows the occurence of PMCA2 in the postsynaptic membrane in the cerebellar cortex. rule: NAS_MFCC-BP rationale: Protein has 'calcium-transporting ATPase activity (GO:0005388)' and is localized in the presynaptic membrane (show with high-resolution technique). The inference to term 'ATPase-coupled calcium ion transmembrane transporter activity involved in regulation of presynaptic cytosolic calcium levels (GO:1905056)' is trivial and non-controversial. Pinf_CC: [P11506] SynGO ID 86 (PMID:17183553, EM). Experimental description: "Cloning and Expression of Isoform 2 of the Human Plasma Membrane Ca2+ ATPase", p. 26178 (Title)
Gene products: ATP2B2

Annotated activities:
1. P-type calcium transporter activity involved in regulation of postsynaptic cytosolic calcium ion concentration, enabled by ATP2B2 [author statement without traceable support, cell-based assay, genetically encoded fluorescent electrophysiology assay, over expression analysis: PMID 7929331]
   occurs in: glutamatergic synapse (part of brain) [PMID 7929331]
2. P-type calcium transporter activity involved in regulation of postsynaptic cytosolic calcium ion concentration, enabled by ATP2B2 [author statement without traceable support, cell-based assay, genetically encoded fluorescent electrophysiology assay, over expression analysis: PMID 7929331]
   occurs in: GABA-ergic synapse (part of brain) [PMID 7929331]